Isoleucine degradation

Functional roles, each with the reactions it catalyses.

3-ketoacyl-CoA thiolase (EC 2.3.1.16)
  2 Acetyl-CoA <=> CoA + Acetoacetyl-CoA (rxn00178)
  Acetyl-CoA + Propionyl-CoA <=> CoA + 2-Methylacetoacetyl-CoA (rxn00676)
  Acetyl-CoA + Butyryl-CoA <=> CoA + 3-Oxohexanoyl-CoA (rxn00874)
  Acetyl-CoA + Octanoyl-CoA <=> CoA + 3-Oxodecanoyl-CoA (rxn02680)
  Acetyl-CoA + Myristoyl-CoA <=> CoA + 3-Oxopalmitoyl-CoA (rxn02804)
  Acetyl-CoA + Decanoyl-CoA <=> CoA + 3-Oxododecanoyl-CoA (rxn03243)
  Acetyl-CoA + Hexanoyl-CoA <=> CoA + 3-Oxooctanoyl-CoA (rxn03248)
  Acetyl-CoA + Lauroyl-CoA <=> CoA + 3-Oxotetradecanoyl-CoA (rxn06510)
3-ketoacyl-CoA thiolase [isoleucine degradation] (EC 2.3.1.16)
  2 Acetyl-CoA <=> CoA + Acetoacetyl-CoA (rxn00178)
  Acetyl-CoA + Propionyl-CoA <=> CoA + 2-Methylacetoacetyl-CoA (rxn00676)
  Acetyl-CoA + Butyryl-CoA <=> CoA + 3-Oxohexanoyl-CoA (rxn00874)
  Acetyl-CoA + Octanoyl-CoA <=> CoA + 3-Oxodecanoyl-CoA (rxn02680)
  Acetyl-CoA + Myristoyl-CoA <=> CoA + 3-Oxopalmitoyl-CoA (rxn02804)
  Acetyl-CoA + Decanoyl-CoA <=> CoA + 3-Oxododecanoyl-CoA (rxn03243)
  Acetyl-CoA + Hexanoyl-CoA <=> CoA + 3-Oxooctanoyl-CoA (rxn03248)
  Acetyl-CoA + Lauroyl-CoA <=> CoA + 3-Oxotetradecanoyl-CoA (rxn06510)
3-hydroxyacyl-CoA dehydrogenase (EC 1.1.1.35)
  NAD + (S)-3-Hydroxybutyryl-CoA <=> NADH + H+ + Acetoacetyl-CoA (rxn01451)
  NAD + 3-Hydroxyisobutyrate <=> NADH + H+ + 3-Oxo-2-methylpropanoate (rxn01480)
  NAD + 2-methyl-3-hydroxy-butyryl-CoA <=> NADH + H+ + 2-Methylacetoacetyl-CoA (rxn02933)
  NAD + (S)-3-Hydroxyhexadecanoyl-CoA <=> NADH + H+ + 3-Oxopalmitoyl-CoA (rxn03239)
  NAD + (S)-3-Hydroxydodecanoyl-CoA <=> NADH + H+ + 3-Oxododecanoyl-CoA (rxn03242)
  NAD + (S)-Hydroxydecanoyl-CoA <=> NADH + H+ + 3-Oxodecanoyl-CoA (rxn03244)
  NAD + (S)-Hydroxyoctanoyl-CoA <=> NADH + H+ + 3-Oxooctanoyl-CoA (rxn03246)
  NAD + (S)-Hydroxyhexanoyl-CoA <=> NADH + H+ + 3-Oxohexanoyl-CoA (rxn03249)
  NAD + (3S)-3-Hydroxyadipyl-CoA <=> NADH + H+ + 3-Oxoadipyl-CoA (rxn04750)
  NAD + (S)-3-Hydroxytetradecanoyl-CoA <=> NADH + H+ + 3-Oxotetradecanoyl-CoA (rxn06777)
Enoyl-CoA hydratase [isoleucine degradation] (EC 4.2.1.17)
  NAD + (S)-3-Hydroxybutyryl-CoA <=> NADH + H+ + Acetoacetyl-CoA (rxn01451)
  NAD + 2-methyl-3-hydroxy-butyryl-CoA <=> NADH + H+ + 2-Methylacetoacetyl-CoA (rxn02933)
  2-methyl-3-hydroxy-butyryl-CoA <=> H2O + Tiglyl-CoA (rxn02934)
  NAD + (S)-3-Hydroxyhexadecanoyl-CoA <=> NADH + H+ + 3-Oxopalmitoyl-CoA (rxn03239)
  NAD + (S)-3-Hydroxydodecanoyl-CoA <=> NADH + H+ + 3-Oxododecanoyl-CoA (rxn03242)
  NAD + (S)-Hydroxydecanoyl-CoA <=> NADH + H+ + 3-Oxodecanoyl-CoA (rxn03244)
  NAD + (S)-Hydroxyoctanoyl-CoA <=> NADH + H+ + 3-Oxooctanoyl-CoA (rxn03246)
  NAD + (S)-Hydroxyhexanoyl-CoA <=> NADH + H+ + 3-Oxohexanoyl-CoA (rxn03249)
  NAD + (3S)-3-Hydroxyadipyl-CoA <=> NADH + H+ + 3-Oxoadipyl-CoA (rxn04750)
  NAD + (S)-3-Hydroxytetradecanoyl-CoA <=> NADH + H+ + 3-Oxotetradecanoyl-CoA (rxn06777)
Branched-chain amino acid aminotransferase (EC 2.6.1.42)
  2-Oxoglutarate + L-Leucine <=> L-Glutamate + 4MOP (rxn00806)
  2-Oxoglutarate + L-Valine <=> L-Glutamate + 3-Methyl-2-oxobutanoate (rxn00903)
  2-Oxoglutarate + L-Isoleucine <=> L-Glutamate + 3MOP (rxn01575)
Branched-chain alpha-keto acid dehydrogenase, E1 component, alpha subunit (EC 1.2.4.4)
  TPP + H+ + 3-Methyl-2-oxobutanoate <=> CO2 + 2-Methyl-1-hydroxypropyl-TPP (rxn07430)
  Lipoamide + 2-Methyl-1-hydroxypropyl-TPP <=> TPP + S-(2-Methylpropionyl)-dihydrolipoamide (rxn07431)
  TPP + H+ + 4MOP <=> CO2 + 3-Methyl-1-hydroxybutyl-TPP (rxn07432)
  Lipoamide + 3-Methyl-1-hydroxybutyl-TPP <=> TPP + H+ + S-(3-Methylbutanoyl)-dihydrolipoamide-E (rxn07433)
  TPP + H+ + 3MOP <=> CO2 + 2-Methyl-1-hydroxybutyl-TPP (rxn07434)
  Lipoamide + 2-Methyl-1-hydroxybutyl-TPP <=> TPP + H+ + S-(2-Methylbutanoyl)-dihydrolipoamide-E (rxn07435)
Branched-chain alpha-keto acid dehydrogenase, E1 component, beta subunit (EC 1.2.4.4)
  TPP + H+ + 3-Methyl-2-oxobutanoate <=> CO2 + 2-Methyl-1-hydroxypropyl-TPP (rxn07430)
  Lipoamide + 2-Methyl-1-hydroxypropyl-TPP <=> TPP + S-(2-Methylpropionyl)-dihydrolipoamide (rxn07431)
  TPP + H+ + 4MOP <=> CO2 + 3-Methyl-1-hydroxybutyl-TPP (rxn07432)
  Lipoamide + 3-Methyl-1-hydroxybutyl-TPP <=> TPP + H+ + S-(3-Methylbutanoyl)-dihydrolipoamide-E (rxn07433)
  TPP + H+ + 3MOP <=> CO2 + 2-Methyl-1-hydroxybutyl-TPP (rxn07434)
  Lipoamide + 2-Methyl-1-hydroxybutyl-TPP <=> TPP + H+ + S-(2-Methylbutanoyl)-dihydrolipoamide-E (rxn07435)
Butyrate kinase (EC 2.7.2.7)
  ATP + Butyrate <=> ADP + Butanoylphosphate (rxn01236)
phosphotransbutyrylase (EC 2.3.1.19)
  Phosphate + Butyryl-CoA <=> CoA + Butanoylphosphate (rxn00871)
Dihydrolipoamide dehydrogenase of branched-chain alpha-keto acid dehydrogenase (EC 1.8.1.4)
  NAD + Dihydrolipoamide <=> NADH + H+ + Lipoamide (rxn01241)
Enoyl-CoA hydratase (EC 4.2.1.17)
  (S)-3-Hydroxybutyryl-CoA <=> H2O + Crotonyl-CoA (rxn02167)
  3-Hydroxypropanoyl-CoA <=> H2O + Acrylyl-CoA (rxn02181)
  (S)-3-Hydroxydodecanoyl-CoA <=> H2O + (2E)-Dodecenoyl-CoA (rxn02911)
  2-methyl-3-hydroxy-butyryl-CoA <=> H2O + Tiglyl-CoA (rxn02934)
  H2O + Methacrylyl-CoA <=> (S)-3-Hydroxyisobutyryl-CoA (rxn02949)
  (S)-3-Hydroxyhexadecanoyl-CoA <=> H2O + (2E)-Hexadecenoyl-CoA (rxn03240)
  (S)-3-Hydroxytetradecanoyl-CoA <=> H2O + (2E)-Tetradecenoyl-CoA (rxn03241)
  (S)-Hydroxydecanoyl-CoA <=> H2O + (2E)-Decenoyl-CoA (rxn03245)
  (S)-Hydroxyoctanoyl-CoA <=> H2O + (2E)-Octenoyl-CoA (rxn03247)
Acyl-CoA dehydrogenase, short-chain specific (EC 1.3.99.2)
  NADH + H+ + Crotonyl-CoA => NAD + Butyryl-CoA (rxn00868)
  O2 + 2 2-Methylbutyryl-CoA => 2 H2O + 2 Tiglyl-CoA (rxn02268)
  NADH + H+ + (2E)-Hexadecenoyl-CoA => NAD + Palmitoyl-CoA (rxn05732)
  NADH + H+ + (2E)-Hexenoyl-CoA => NAD + Hexanoyl-CoA (rxn10010)
  NADH + H+ + (2E)-Octenoyl-CoA => NAD + Octanoyl-CoA (rxn10011)
  NADH + H+ + (2E)-Decenoyl-CoA => NAD + Decanoyl-CoA (rxn10012)
  NADH + H+ + (2E)-Dodecenoyl-CoA => NAD + Lauroyl-CoA (rxn10013)
  NADH + H+ + (2E)-Tetradecenoyl-CoA => NAD + Myristoyl-CoA (rxn10014)
Butyryl-CoA dehydrogenase (EC 1.3.99.2)
  NADH + H+ + Crotonyl-CoA => NAD + Butyryl-CoA (rxn00868)
  O2 + 2 Isobutyryl-CoA => 2 H2O + 2 Methacrylyl-CoA (rxn01923)
  O2 + 2 2-Methylbutyryl-CoA => 2 H2O + 2 Tiglyl-CoA (rxn02268)
Branched-chain acyl-CoA dehydrogenase (EC 1.3.99.12)
  FADH2 + Methacrylyl-CoA => FAD + Isobutyryl-CoA (rxn01924)
  FADH2 + Tiglyl-CoA => FAD + 2-Methylbutyryl-CoA (rxn02270)
Probable acyl-CoA dehydrogenase (EC 1.3.99.3)
  FADH2 + Methacrylyl-CoA => FAD + Isobutyryl-CoA (rxn01924)
  FADH2 + Tiglyl-CoA => FAD + 2-Methylbutyryl-CoA (rxn02270)
Dihydrolipoamide acyltransferase component of branched-chain alpha-keto acid dehydrogenase complex (EC 2.3.1.168)
  Dihydrolipoamide + Isobutyryl-CoA <=> CoA + S-(2-Methylpropionyl)-dihydrolipoamide (rxn01925)
  Dihydrolipoamide + 2-Methylbutyryl-CoA <=> CoA + H+ + S-(2-Methylbutanoyl)-dihydrolipoamide-E (rxn06335)
  Dihydrolipoamide + Isovaleryl-CoA <=> CoA + H+ + S-(3-Methylbutanoyl)-dihydrolipoamide-E (rxn06586)
Lipoamide acyltransferase component of branched-chain alpha-keto acid dehydrogenase complex (EC 2.3.1.-)
  Dihydrolipoamide + Isobutyryl-CoA <=> CoA + S-(2-Methylpropionyl)-dihydrolipoamide (rxn01925)
  Dihydrolipoamide + 2-Methylbutyryl-CoA <=> CoA + H+ + S-(2-Methylbutanoyl)-dihydrolipoamide-E (rxn06335)

Class: Amino Acids and Derivatives > Branched-chain amino acids